Ortholog: two-component system, NarL family, sensor histidine kinase YdfH
KEGG ortholog K11623
Symbol: ydfH
EC: 2.7.13.3

## Pathways
- Two-component system (map02020)

## Functional classification
- KEGG Orthology (KO) > Brite Hierarchies > Protein families: metabolism > Protein kinases
- KEGG Orthology (KO) > Brite Hierarchies > Protein families: signaling and cellular processes > Two-component system
- Enzymes > 2. Transferases > 2.7  Transferring phosphorus-containing groups > 2.7.13  Protein-histidine kinases > 2.7.13.3  histidine kinase
- Protein kinases > Histidine kinases > NarL family
- Two-component system > NarL family > YdfH-YdfI

## Genes in model organisms
- Bacillus subtilis subsp. subtilis 168: ydfH

## Cross-references
- COG: COG4585
- GO: 0000155

## References
- Serizawa M and Sekiguchi J. The Bacillus subtilis YdfHI two-component system regulates the transcription of ydfJ, a member of the RND superfamily. Microbiology 151:1769-78 (2005) PMID:15941986 [Bacillus]
